Organism: Homo sapiens
Source: TFcensus, tfcensus class

Members (26):
1. AFF3, AHR, ARHGAP35, ARID3A, ARID5B, BCLAF1, BMP2, CEBPA, CXXC1, GABPB1, IFI16, NFRKB, NKRF, NPAS4, NRF1, PAWR, PCGF6, PHB2, PREB, RFXANK, SIM1, SIM2, TCF19, TCF20, TCF25, TUB

Category: other